# 3-dehydroquinate dehydratase / shikimate dehydrogenase
KEGG ortholog K13832
Symbol: aroDE, DHQ-SDH
EC: 4.2.1.10, 1.1.1.25

Reactions catalysed:
  Shikimate + NADP+ <=> 3-Dehydroshikimate + NADPH + H+ (R02413)
  3-Dehydroquinate <=> 3-Dehydroshikimate + H2O (R03084)
  3-Dehydroshikimate + NADP+ <=> 3,5-Dehydroshikimate + NADPH + H+ (R12885)

Pathways:
  Phenylalanine, tyrosine and tryptophan biosynthesis (map00400)
  Biosynthesis of various plant secondary metabolites (map00999)
  Metabolic pathways (map01100)
  Biosynthesis of secondary metabolites (map01110)
  Biosynthesis of amino acids (map01230)

Modules:
  Shikimate pathway, phosphoenolpyruvate + erythrose-4P => chorismate (M00022)

Functional classification:
  Enzymes > 1. Oxidoreductases > 1.1  Acting on the CH-OH group of donors > 1.1.1  With NAD+ or NADP+ as acceptor > 1.1.1.25  shikimate dehydrogenase (NADP+)
  Enzymes > 4. Lyases > 4.2  Carbon-oxygen lyases > 4.2.1  Hydro-lyases > 4.2.1.10  3-dehydroquinate dehydratase

Genes in model organisms:
  Arabidopsis thaliana (thale cress): MEE32
  Oryza sativa japonica (Japanese rice): 4325444, 4325446, 4352411

Cross-references:
  COG: COG0710 COG0169
  GO: 0003855 0004764

References:
  Singh SA and Christendat D. Structure of Arabidopsis dehydroquinate dehydratase-shikimate dehydrogenase and implications for metabolic channeling in the shikimate pathway. Biochemistry 45:7787-96 (2006) doi:10.1021/bi060366+
